Metabolic Regulation of Adipose Tissue Macrophage Function in Obesity and Diabetes
Metabolic Regulation of Adipose Tissue Macrophage Function in Obesity and Diabetes. Mahesh Appari, et al. Antioxid Redox Signal. 2018 Jul 20;29(3):297-312. PMC6012981, F5

(a) The role of Notch signaling in macrophage polarization. Notch signaling promotes M1 macrophage polarization by synthesizing IRF8 and NF-κB and inhibits M2 macrophage polarization by downregulating JMJD3. (b) The Notch signaling pathway. The Notch ligands (Dll1, Dll3, and Dll4 and Jag1 and Jag2) bind to the Notch receptors (Notch 1–4). Upon ligand binding to the Notch receptor, proteolytic cleavage takes place (via α-secretase) in Notch receptor, resulting in the release of NICD. The NICD translocates to the nucleus and binds to RBP-J, resulting in the release of IRF8 and NF-κB. The GIT1 inhibits the Notch1-Dll4 mediated signaling. Dll, delta like; GIT1, G protein-coupled receptor-kinase interacting protein-1; IRF8, interferon regulatory factor 8; Jag, Jagged; JMJD3, Jumonji domain-containing 3; NF-κB, nuclear factor kappa light chain enhancer of activated B cells; NICD, Notch intracellular domain; RBP-J, recombining binding protein suppressor of hairless. To see this illustration in color, the reader is referred to the web version of this article at www.liebertpub.com/ars

Automatic matches of the figure's words to Homo sapiens gene names (unchecked): JAG2, JAG1, IRF8, GIT1
Automatic matches of the figure's words to Mus musculus gene names (unchecked): Jag2, Jag1, Notch4, Notch2, Notch1, Notch3, Irf8, Git1
